MNXR172270: beta-glucosidase

Reaction: HBOA glucoside + H2O = beta-D-glucose + 2-hydroxy-2H-1,4-benzoxazin-3(4H)-one
Not balanced or not checked.
EC numbers: 3.2.1.21 (beta-glucosidase)

The same reaction in each source database:
- SABIO-RK 14393: H2O + HBOA glucoside = beta-D-Glucose + HBOA
